Gluconeogenesis in Caulobacter vibrioides (strain ATCC 19089 / CIP 103742 / CB 15) (Caulobacter crescentus)

Class: Carbohydrate biosynthesis

Member: Fructose-1,6-bisphosphatase class 1, gene fbp (CC_1385), UniProt Q9A8G9, EC 3.1.3.11
  beta-D-fructose 1,6-bisphosphate + H2O = beta-D-fructose 6-phosphate + phosphate [RHEA:11064]
  Cofactors: Mg(2+)
  Location: Cytoplasm
  Evidence for the pathway: by sequence model
Member: Glucose-6-phosphate isomerase, gene pgi (CC_0222), UniProt Q9ABK5, EC 5.3.1.9
  alpha-D-glucose 6-phosphate = beta-D-fructose 6-phosphate [RHEA:11816]
  Location: Cytoplasm
  Evidence for the pathway: by sequence model
Member: Triosephosphate isomerase, gene tpiA (CC_1893), UniProt Q9A733, EC 5.3.1.1
  D-glyceraldehyde 3-phosphate = dihydroxyacetone phosphate [RHEA:18585]
  Location: Cytoplasm
  Function: Involved in the gluconeogenesis. Catalyzes stereospecifically the conversion of dihydroxyacetone phosphate (DHAP) to D-glyceraldehyde-3-phosphate (G3P).
  Evidence for the pathway: by sequence model
